CASP3: innate immunity interactions
Curated in InnateDB. Organism: Homo sapiens.

- AFP interacts with CASP3 (physical association). fluorescent resonance energy transfer, hepatoma cell line, PMID 19267404; coimmunoprecipitation, hepatoma cell line, PMID 19267404
- BIRC3 interacts with CASP3 (physical association). coimmunoprecipitation, epithelial cell, cervical cancer cell line, PMID 17069460; affinity chromatography technology, PMID 17069460
- CASP3 interacts with BIRC2 (physical association). coimmunoprecipitation, epithelial cell, cervical cancer cell line, PMID 17069460; affinity chromatography technology, PMID 17069460
- CASP3 interacts with BTRC (physical association). anti tag coimmunoprecipitation, kidney cell line, PMID 17217622; affinity chromatography technology, PMID 17217622
- CASP3 interacts with FBXW11 (physical association). anti tag coimmunoprecipitation, kidney cell line, PMID 17217622; affinity chromatography technology, PMID 17217622
- CASP3 interacts with RBX1 (physical association). anti tag coimmunoprecipitation, kidney cell line, PMID 17217622; affinity chromatography technology, PMID 17217622
- CASP3 interacts with RNF7 (physical association). anti tag coimmunoprecipitation, kidney cell line, PMID 17217622
- CASP3 physically interacts with BIRC5 (physical interaction). anti tag coimmunoprecipitation, kidney cell line, PMID 16540654; pull down, PMID 9850056; pull down, PMID 11170436; enzymatic study, PMID 11170436
- CASP3 physically interacts with Birc6 (physical interaction). anti tag coimmunoprecipitation, kidney cell line, PMID 15200957
- CASP3 physically interacts with CASP9 (physical interaction). affinity chromatography technology, PMID 12181739; protease assay, PMID 15941357; protease assay, PMID 18723680; enzymatic study, PMID 11242052; enzymatic study, PMID 15507451; enzymatic study, PMID 17437405; enzymatic study, PMID 18723680
- CASP3 physically interacts with MAPK14 (physical interaction). coimmunoprecipitation, neutrophil, blood, PMID 14970175
- CASP3 physically interacts with XIAP (physical interaction). pull down, PMID 9525868; gst pull down, PMID 9545235; coimmunoprecipitation, monocyte, peripheral blood, PMID 11230124; gst pull down, PMID 11230124; anti tag coimmunoprecipitation, kidney cell line, PMID 11927604; affinity chromatography technology, PMID 9525868; gst pull down, PMID 9230442; anti tag coimmunoprecipitation, kidney cell line, PMID 11447297; gst pull down, PMID 11359776; anti tag coimmunoprecipitation, kidney cell line, PMID 15200957; gst pull down, PMID 12181739; anti tag coimmunoprecipitation, NTERA-2 cell, PMID 11157976; x-ray crystallography, PMID 11257232; coimmunoprecipitation, keratinocyte, PMID 12529384; coimmunoprecipitation, epithelial cell, cervical cancer cell line, PMID 17069460; pull down, PMID 11257232; pull down, PMID 9384571; pull down, PMID 11359776; pull down, PMID 9230442; pull down, PMID 11447297; coimmunoprecipitation, PMID 15200957; unspecified method, PMID 15650747; pull down, PMID 15507451; pull down, PMID 11257230; enzymatic study, PMID 18723680; pull down, PMID 23979166
- CDK2 interacts with CASP3 (physical association). coimmunoprecipitation, embryonic stem cell line, PMID 21319273; affinity chromatography technology, PMID 21319273
- Cleavage reaction involving AKT1 and CASP3 (cleavage reaction; CASP3 as enzyme, AKT1 as enzyme target). protease assay, PMID 17544405; enzymatic study, PMID 17544405
- Cleavage reaction involving APP and CASP3 (cleavage reaction). protease assay, PMID 10409650
- Cleavage reaction involving ATG4D and CASP3 (cleavage reaction; CASP3 as enzyme, ATG4D as enzyme target). protease assay, PMID 19549685
- Cleavage reaction involving CASP3 and AKT2 (cleavage reaction; CASP3 as enzyme, AKT2 as enzyme target). protease assay, PMID 17544405; enzymatic study, PMID 17544405
- Cleavage reaction involving CASP3 and AKT3 (cleavage reaction; CASP3 as enzyme, AKT3 as enzyme target). protease assay, PMID 17544405; enzymatic study, PMID 17544405
- Cleavage reaction involving CASP3 and ARHGDIA (protein cleavage; CASP3 as enzyme, ARHGDIA as enzyme target). protease assay, T cell, T-lymphocyte cell line, PMID 19559631
- Cleavage reaction involving CASP3 and Birc6 (cleavage; Birc6 as enzyme target, CASP3 as enzyme). protease assay, PMID 15200957
- Cleavage reaction involving CASP3 and CASP1 (protein cleavage; CASP1 as enzyme, CASP3 as enzyme target). protease assay, PMID 8700869
- Cleavage reaction involving CASP3 and CASP10 (protein cleavage; CASP10 as enzyme, CASP3 as enzyme target). protease assay, PMID 8755496
- Cleavage reaction involving CASP3 and CASP8 (cleavage; CASP8 as enzyme, CASP3 as enzyme target). protease assay, PMID 18458084
- Cleavage reaction involving CASP3 and CASP8 (protein cleavage; CASP3 as enzyme, CASP8 as enzyme target). protease assay, PMID 17179148; protease assay, T cell, T-lymphocyte cell line, PMID 15014070
- Cleavage reaction involving CASP3 and CASP8 (protein cleavage; CASP8 as enzyme, CASP3 as enzyme target). protease assay, PMID 17179148; protease assay, T cell, T-lymphocyte cell line, PMID 15014070
- Cleavage reaction involving CASP3 and CASP9 (cleavage; CASP3 as enzyme, CASP9 as enzyme target). protease assay, PMID 12620238; protease assay, PMID 17437405
- Cleavage reaction involving CASP3 and CASP9 (cleavage; CASP9 as enzyme, CASP3 as enzyme target). protease assay, PMID 12620238; protease assay, PMID 17437405
- Cleavage reaction involving CASP3 and CASP9 (protein cleavage; CASP3 as enzyme, CASP9 as enzyme target). protease assay, PMID 8900201
- Cleavage reaction involving CASP3 and CD247 (protein cleavage; CASP3 as enzyme, CD247 as enzyme target). protease assay, T cell, T-lymphocyte cell line, PMID 12208735
- Cleavage reaction involving CASP3 and Casp2 (protein cleavage; CASP3 as enzyme, Casp2 as enzyme target). protease assay, PMID 9078393
- Cleavage reaction involving CASP3 and DFFA (protein cleavage; CASP3 as enzyme, DFFA as enzyme target). protease assay, PMID 11406587
- Cleavage reaction involving CASP3 and Gzmb (protein cleavage; Gzmb as enzyme, CASP3 as enzyme target). protease assay, T cell, T-lymphocyte cell line, PMID 15569669; protease assay, PMID 17179148; protease assay, T cell, PMID 7566124; protease assay, T cell, T-lymphocyte cell line, PMID 17283187; protease assay, PMID 8631895
- Cleavage reaction involving CASP3 and Gzmb (protein cleavage; Gzmb as enzyme, CASP3 as enzyme target; Gzmb dna). protease assay, T cell, T-lymphocyte cell line, PMID 15569669; protease assay, PMID 17179148; protease assay, T cell, PMID 7566124; protease assay, T cell, T-lymphocyte cell line, PMID 17283187; protease assay, PMID 8631895
- Cleavage reaction involving CASP3 and IL18 (cleavage; CASP3 as enzyme, IL18 as enzyme target). protease assay, PMID 9334240
- Cleavage reaction involving CASP3 and IL33 (protein cleavage; CASP3 as enzyme, IL33 as enzyme target). protease assay, PMID 19559631
- Cleavage reaction involving CASP3 and Il16 (protein cleavage; CASP3 as enzyme, Il16 as enzyme target). protease assay, PMID 10479680
- Cleavage reaction involving CASP3 and Il33 (protein cleavage; CASP3 as enzyme, Il33 as enzyme target). protease assay, PMID 19559631
- Cleavage reaction involving CASP3 and Ksr1 (cleavage; CASP3 as enzyme, Ksr1 as enzyme target). protease assay, PMID 17613518
- Cleavage reaction involving CASP3 and MAPK8 (cleavage; CASP3 as enzyme, MAPK8 as enzyme target). cleavage reaction, PMID 12821118
- Cleavage reaction involving CASP3 and MAPK9 (cleavage; CASP3 as enzyme, MAPK9 as enzyme target). cleavage reaction, PMID 12821118
- Cleavage reaction involving CASP3 and MAVS (cleavage reaction; CASP3 as enzyme, MAVS as enzyme target). protease assay, PMID 20032188
- Cleavage reaction involving CASP3 and MCL1 (protein cleavage; CASP3 as enzyme, MCL1 as enzyme target). protease assay, T cell, T-lymphocyte cell line, PMID 15014070
- Cleavage reaction involving CASP3 and Nfkbib (cleavage; CASP3 as enzyme, Nfkbib as enzyme target). cleavage reaction, PMID 9367996
- Cleavage reaction involving CASP3 and PAK2 (cleavage; CASP3 as enzyme, PAK2 as enzyme target). protease assay, PMID 9171063
- Cleavage reaction involving CASP3 and PARP1 (cleavage; PARP1 as enzyme, CASP3 as enzyme target). protease assay, embryonic kidney cell line, PMID 9875225
- Cleavage reaction involving CASP3 and PLA2G4A (cleavage; PLA2G4A as enzyme, CASP3 as enzyme target). protease assay, PMID 9875225
- Cleavage reaction involving CASP3 and XIAP (protein cleavage; CASP3 as enzyme, XIAP as enzyme target). protease assay, T cell, T-lymphocyte cell line, PMID 15014070; protease assay, T cell, T-lymphocyte cell line, PMID 19559631
- Cleavage reaction involving CASP6 and CASP3 (protein cleavage; CASP3 as enzyme, CASP6 as enzyme target). protease assay, PMID 8900201
- Cleavage reaction involving CASP6 and CASP3 (protein cleavage; CASP6 as enzyme, CASP3 as enzyme target). protease assay, PMID 8900201
- Cleavage reaction involving CDH1 and CASP3 (cleavage; CASP3 as enzyme, CDH1 as enzyme target; CDH1 dna). protease assay, PMID 11076937
- Cleavage reaction involving COPS6 and CASP3 (cleavage; COPS6 as enzyme target, CASP3 as enzyme). cleavage reaction, PMID 17337451
- Cleavage reaction involving EGFR and CASP3 (cleavage; EGFR as enzyme, CASP3 as enzyme target). protease assay, PMID 11226410
- Cleavage reaction involving GZMB and CASP3 (protein cleavage; GZMB as enzyme, CASP3 as enzyme target). protease assay, T cell, T-lymphocyte cell line, PMID 15569669; protease assay, PMID 17179148; protease assay, T cell, T-lymphocyte cell line, PMID 17283187; protease assay, PMID 8755496; protease assay, T cell, T-cell acute lymphoblastic leukemia cell, PMID 12745270; protease assay, T cell, T-lymphocyte cell line, PMID 16415351; protease assay, epithelial cell, cervical cancer cell line, PMID 16495481; protease assay, PMID 8700869; protease assay, T cell, T-lymphocyte cell line, PMID 11696597; protease assay, T cell, T-lymphocyte cell line, PMID 19103589
- Cleavage reaction involving GZMH and CASP3 (protein cleavage; GZMH as enzyme, CASP3 as enzyme target). protease assay, T cell, T-lymphocyte cell line, PMID 17765974
- Cleavage reaction involving GZMM and CASP3 (protein cleavage; GZMM as enzyme, CASP3 as enzyme target). protease assay, T cell, T-lymphocyte cell line, PMID 16818775
- Cleavage reaction involving HDAC7 and CASP3 (cleavage; CASP3 as enzyme, HDAC7 as enzyme target). protease assay, PMID 18458084
- Cleavage reaction involving NFKBIA and CASP3 (cleavage; CASP3 as enzyme, NFKBIA as enzyme target). cleavage reaction, PMID 9367996
- Cleavage reaction involving PTGES3 and CASP3 (protein cleavage; CASP3 as enzyme, PTGES3 as enzyme target). protease assay, T cell, T-lymphocyte cell line, PMID 19559631
- Complex of 3 interactors (cleavage reaction; CASP3 as enzyme, PARP1 as enzyme target). enzymatic study, PMID 9875225
- Complex of 3 interactors (cleavage reaction; CASP3 as enzyme, PLA2G4A as enzyme target). enzymatic study, PMID 9875225
- Complex of 3 interactors (physical association). anti tag coimmunoprecipitation, kidney cell line, PMID 9208847
- Complex of 3 interactors (physical association). coimmunoprecipitation, PMID 12874265
- Complex of 3 interactors (physical interaction). gst pull down, PMID 12181739
- Complex of 3 interactors (ubiquitination; XIAP as enzyme, UBE2D2 as enzyme, CASP3 as enzyme target). ubiquitination reaction, PMID 11447297
- ELAVL1 interacts with CASP3 (physical association). coimmunoprecipitation, epithelial cell, cervical cancer cell line, PMID 15257295
- HNRNPD interacts with CASP3 (physical association). coimmunoprecipitation, epithelial cell, cervical cancer cell line, PMID 15257295
- PPP2CA physically interacts with CASP3 (physical interaction). coimmunoprecipitation, neutrophil, blood, PMID 15569672
- Phosphorylation of CASP3 by PPP2CA (dephosphorylation; CASP3 as enzyme target, PPP2CA as enzyme). in gel phosphatase assay, neutrophil, blood, PMID 15569672
- Phosphorylation of CASP3 by MAPK14 (phosphorylation; MAPK14 as enzyme, CASP3 as enzyme target). in-gel kinase assay, neutrophil, blood, PMID 14970175